Organism: Mus musculus
Source: iPTMnet
Note: the organism is that of the substrates

Substrates (phosphorylation sites) (1):
- Stk11 (serine/threonine kinase 11): Y261 (PRO); Y365 (PRO); Y36 (PRO); PMID 21487392

Enzyme: PR:P06240
